methanofuran biosynththesis intermediate MF3 (cpd24810) in ModelSEED biochemistry

formula C6H6O8P, charge -3, mass 240.0; SMILES O=C([O-])C(=O)/C=C(\CO)COP(=O)([O-])[O-]; InChIKey BMSSTXPSRCSJBF-DAFODLJHSA-K

MetaCyc CPD-7636

Formed in:
- methanofuran biosynththesis intermediate MF2 <=> H2O + methanofuran biosynththesis intermediate MF3 (rxn24620)
Consumed in:
- methanofuran biosynththesis intermediate MF3 => phosphate-ester-of-dihydrofuran (rxn24621)